Possible Homo sapiens genes, matched automatically to the figure's text: MECP2, BDNF, RELN, ARC, SYN1, SHANK2, SYP, SMAD7, CXCR5, CXCL13, EPHB2, HMGB1, NLRP3, SMAD3, SMAD2

Caption: Epigenetic modifications participate in the regulation of PNDs. Anesthesia/surgery promotes the recruitment of DNMT and MECP2, promoting DNA methylation and inhibiting the expression of neurodevelopmental factors, synaptic proteins, and neurotransmitter receptors. HATs mediate acetylation of NF-κB, Tau, and HMGB1, exacerbating neural damage, and HDACs mediate deacetylation of BDNF and EPHB2, promoting neurocognitive disorders. HSP90 deacetylation promotes binding to NLRP3 and enhances NLRP3 protein stability and resistance to proteolysis. Surgery induces microtubule disintegration and tau phosphorylation, and the ectopic distribution of free p-tau exacerbates neuronal damage. Overexpression of smad7 inhibits smad2/3 phosphorylation and hinders the anti-inflammatory effect of the downstream TGF-β/TGF-βR signaling pathway. CXCL13/CXCR5 signaling activation promotes ERK/JNK phosphorylation, exacerbating neuroinflammation and cell apoptosis
Paper: Perioperative neurocognitive disorders: Advances in molecular mechanisms and bioactive molecules. Liwei Mao, et al. Ageing Res Rev. 2025 Dec;112(NA). PMC12825322, F3
Pathway figure: Epigenetic modifications participate in the regulation of PNDs
